Reaction: H2O + CMP <-> Phosphate + Cytidine (SABIO-RK)

Bos taurus: 5'-nucleotidase (EC 3.1.3.5), NT5E (Q05927). Source: Purification and properties of bovine liver plasma membrane 5' nucleotidase (PMID 6317380).
  - CMP + H2O => Cytidine + Phosphate; tissue liver; pH 7.4, 37 °C; Vmax 5.667e-06 mol s^-1 g^-1, concentration(unknown compound) 0.0925 mg/ml, concentration(CMP) 1e-05 to 0.001 M, Km(CMP) 0.000111 M
  - CMP + H2O => Cytidine + Phosphate; tissue liver; pH 7.4, 37 °C; Km(CMP) 6.31e-05 M, Vmax 0.003717 mol s^-1 g^-1, concentration(CMP) 1e-05 to 0.001 M, concentration(unknown compound) 0.0001 mg/ml
Drosophila melanogaster: enzyme, cN-IIIB (Q9W197). Source: Identification of Drosophila and human 7-methyl GMP-specific nucleotidases (PMID 23223233).
  - H2O + CMP => Cytidine + Phosphate; rate law Michaelis-Menten; recombinant; pH 7.5, 25 °C; kcat/Km(CMP) 2.5e+05 M^-1 s^-1, Vmax 0.00035 mol s^-1 g^-1, concentration(CMP) 4e-06 to 0.003 M, Km(CMP) 4.8e-05 M, kcat 12 s^-1, concentration(unknown compound) 1.38e-08 to 5.5e-08 M
Escherichia coli: acid phosphatase (EC 3.1.3.2), aphA (P0AE22). Source: Biochemical characterization of the class B acid phosphatase (AphA) of Escherichia coli MG1655 (PMID 16297670).
  - CMP + H2O => Cytidine + Phosphate; rate law Michaelis-Menten; recombinant; pH 6, 37 °C; kcat/Km(CMP) 1.9e+05 M^-1 s^-1, Km(CMP) 0.000138 M, concentration(unknown compound) 1.42e-08 M, kcat 26 s^-1
Helicobacter pylori: 5'-nucleotidase (EC 3.1.3.5), hppA (Q6UC93). Source: The class C acid phosphatase of Helicobacter pylori is a 5' nucleotidase (PMID 14680961).
  - CMP + H2O => Phosphate + Cytidine; activated by Cu2+; rate law Michaelis-Menten; recombinant; pH 5.2, 37 °C; Km(CMP) 0.0012 ± 0.00025 M, concentration(Cu2+) 0.0001 M, Vmax 5.944e-06 mol s^-1 g^-1, concentration(CMP) 2e-05 to 0.01 M
Homo sapiens: enzyme, NT5C3B (Q969T7). Source: Identification of Drosophila and human 7-methyl GMP-specific nucleotidases (PMID 23223233).
  - CMP + H2O => Phosphate + Cytidine; rate law Michaelis-Menten; recombinant; pH 7.5, 37 °C; concentration(unknown compound) 2.9e-08 to 2.51e-07 M, Km(CMP) 7.9e-05 M, Vmax 0.0002 mol s^-1 g^-1, kcat/Km(CMP) 9e+04 M^-1 s^-1, concentration(CMP) 4e-06 to 0.003 M, kcat 7 s^-1
Homo sapiens: 5'-nucleotidase (EC 3.1.3.5).
  - CMP + H2O => Phosphate + Cytidine; rate law Michaelis-Menten; pH 6.5, 37 °C; concentration(Mg2+) 0.05 M, Vmax 1.2e-05 mol s^-1 g^-1, Km(CMP) 0.00598 M, concentration(CMP) 0.0001 to 0.1 M
Homo sapiens: 5'-nucleotidase (EC 3.1.3.5). Source: Human placental cytoplasmic 5'-nucleotidase. Kinetic properties and inhibition (PMID 3001058).
  - CMP + H2O => Cytidine + Phosphate; tissue placenta; rate law Michaelis-Menten; pH 7.4, 37 °C; concentration(unknown compound) 0.001 to 0.0167 mg/ml, Km(CMP) 2e-06 M, Vmax 0.00055 mol s^-1 g^-1, concentration(CMP) 5e-06 to 0.0001 M
Homo sapiens: 5'-nucleotidase (EC 3.1.3.5), NT5C3A (Q9H0P0). Source: Evidence for essential catalytic determinants for human erythrocyte pyrimidine 5'-nucleotidase (PMID 15968458).
  - H2O + CMP => Cytidine + Phosphate; tissue erythrocyte; recombinant; pH 7.5, 37 °C; concentration(CMP) 0 to 0.001 M, kcat 19 s^-1, Km(CMP) 6.6e-05 M, Vmax 0.0005167 mol s^-1 g^-1
  - CMP + H2O => Phosphate + Cytidine; tissue erythrocyte; recombinant; pH 7.5, 37 °C; concentration(CMP) 0 to 0.001 M, Km(CMP) 1e-05 ± 5e-06 M, Vmax 0.0004667 ± 3.333e-05 mol s^-1 g^-1
  - CMP + H2O => Phosphate + Cytidine; tissue erythrocyte; concentration(CMP) 0 to 0.001 M, Km(CMP) 0.00045 ± 0.0001 M, Vmax 3.333e-06 ± 8.333e-07 mol s^-1 g^-1
  - H2O + CMP => Cytidine + Phosphate; tissue erythrocyte; Km(CMP) 3.2e-05 ± 1e-05 M, Vmax 0.00055 ± 3.333e-05 mol s^-1 g^-1, concentration(CMP) 0 to 0.001 M
  - H2O + CMP => Phosphate + Cytidine; tissue erythrocyte; Km(CMP) 0.000215 ± 5e-05 M, concentration(CMP) 0 to 0.001 M, Vmax 1.667e-05 ± 3.333e-06 mol s^-1 g^-1
  - CMP + H2O => Phosphate + Cytidine; tissue erythrocyte; concentration(CMP) 0 to 0.001 M, Vmax 0.0005167 ± 5e-05 mol s^-1 g^-1, Km(CMP) 0.000107 ± 4e-05 M
  - H2O + CMP => Cytidine + Phosphate; tissue erythrocyte; concentration(CMP) 0 to 0.001 M, Km(CMP) 0.00045 ± 0.0001 M, Vmax 0.0004167 ± 3.333e-05 mol s^-1 g^-1
Mus musculus: Phosphoric monoester hydrolases (EC 3.1.3), Mdp1 (Q9D967). Source: MDP-1: A novel eukaryotic magnesium-dependent phosphatase (PMID 10889041).
  - H2O + CMP => Phosphate + Cytidine; cofactor Mg2+; rate law Michaelis-Menten; recombinant; pH 5.5, 37 °C; Vmax 5.6 s^-1, Km(CMP) 0.012 M, concentration(Phosphate) 0.008 M
Rattus norvegicus: 5'-nucleotidase (EC 3.1.3.5), Nt5c3b (Q6AYP7). Source: Purification and some properties of cytosol 5'-nucleotidase from rat liver (PMID 6260203).
  - CMP + H2O => Phosphate + Cytidine; tissue liver; activated by Mg2+, Na+; rate law Michaelis-Menten; pH 6.5, 37 °C; Km(CMP) 0.017 M, concentration(Mg2+) 0.05 M, concentration(Na+) 0.5 M, Vmax 0.0002833 mol s^-1 g^-1